CCT8: pathway-derived functional interactions
Reactome functional interaction network. Organism: Homo sapiens.

- CCT8 acts on [activation] BBIP1, BBS1, BBS2, BBS4, BBS5, BBS7, BBS9, TTC8.
- CCT8 is acted on by [expression control] ELK1.
- CCT8 is functionally linked, without direction, to [same complex, shared input] ACTB, CCNE1, DCAF7, GNB1, GNB2, GNB3, GNB4, GNB5, HDAC3, PDCL, RGS7, RGS9, SPHK1, STAT3, TP53, TUBA1A, TUBA1C, TUBA3D, TUBA4A, TUBB1, TUBB2A, TUBB2B, TUBB3, TUBB4A, TUBB4B, TUBB6, WRAP53.
- CCT8 is functionally linked, without direction, to [same complex] BBS10, BBS12, CCT2, CCT3, CCT4, CCT5, CCT6A, CCT7, MKKS, TCP1, TUBA1B, TUBA3E, TUBA4B, TUBA8, TUBAL3.
- CCT8 is functionally linked, without direction, to [shared input] PFDN1, PFDN2, PFDN4, PFDN5, PFDN6, VBP1.